Pathway: L-methionine biosynthesis via de novo pathway
Organism: Rickettsia felis (strain ATCC VR-1525 / URRWXCal2) (Rickettsia azadi)

Class: Amino-acid biosynthesis

Sub-pathway: L-homoserine from L-aspartate
Step 1 of 3: Aspartokinase, gene lysC (RF_1200), UniProt Q4UK84, EC 2.7.2.4
  L-aspartate + ATP = 4-phospho-L-aspartate + ADP [RHEA:23776]
Step 2 of 3: Aspartate-semialdehyde dehydrogenase, gene asd (RF_0512), UniProt Q4UM57, EC 1.2.1.11
  L-aspartate 4-semialdehyde + phosphate + NADP(+) = 4-phospho-L-aspartate + NADPH + H(+) [RHEA:24284]
  Evidence for the pathway: by sequence model
